PROCOLLAGEN-5-GALACTOSYLOXY-L-LYSINE (cpd27809) in ModelSEED biochemistry

formula C12H24N2O7R2, charge 2; SMILES *[NH2+][C@@H](CC[C@H](C[NH3+])O[C@@H]1O[C@H](CO)[C@H](O)[C@H](O)[C@H]1O)C(*)=O

Synonyms: (5R)-5-O-(beta-D-galactosyl)-5-hydroxy-L-lysine residue; a [procollagen]-(5R)-5-O-(beta-D-galactosyloxy)-L-lysine

MetaCyc PROCOLLAGEN-5-GALACTOSYLOXY-L-LYSINE; ChEBI 133443

Formed in:
- UDP-galactose + PROCOLLAGEN-5-HYDROXY-L-LYSINE <=> UDP + H+ + PROCOLLAGEN-5-GALACTOSYLOXY-L-LYSINE (rxn20609, EC 2.4.1.50)
- PROCOLLAGEN-5-HYDROXY-L-LYSINE + UDP-D-galactopyranose <=> UDP + H+ + PROCOLLAGEN-5-GALACTOSYLOXY-L-LYSINE (rxn41857, EC 2.4.1.50)
- H2O + 1,2-D-Glucosyl-5-D-(galactosyloxy)-L-lysine-procollagen <=> D-Glucose + PROCOLLAGEN-5-GALACTOSYLOXY-L-LYSINE (rxn43494, EC 3.2.1.107)
Consumed in:
- PROCOLLAGEN-5-GALACTOSYLOXY-L-LYSINE + UDP-GLUCOSE <=> UDP + H+ + 1,2-D-Glucosyl-5-D-(galactosyloxy)-L-lysine-procollagen (rxn20610, EC 2.4.1.66)
- UDP-glucose + PROCOLLAGEN-5-GALACTOSYLOXY-L-LYSINE <=> UDP + H+ + 1,2-D-Glucosyl-5-D-(galactosyloxy)-L-lysine-procollagen (rxn42143, EC 2.4.1.66)